Organism: Paraburkholderia phymatum (strain DSM 17167 / CIP 108236 / LMG 21445 / STM815) (Burkholderia phymatum)

Member: Phosphate acyltransferase, gene plsX (Bphy_0827), UniProt B2JFI8, EC 2.3.1.274
  a fatty acyl-[ACP] + phosphate = an acyl phosphate + holo-[ACP] [RHEA:42292]
  Location: Cytoplasm
  Function: Catalyzes the reversible formation of acyl-phosphate (acyl-PO(4)) from acyl-[acyl-carrier-protein] (acyl-ACP). This enzyme utilizes acyl-ACP as fatty acyl donor, but not acyl-CoA.
  Evidence for the pathway: by sequence model
Member: Glycerol-3-phosphate acyltransferase, gene plsY (Bphy_0526), UniProt B2JDU2, EC 2.3.1.275
  an acyl phosphate + sn-glycerol 3-phosphate = a 1-acyl-sn-glycero-3-phosphate + phosphate [RHEA:34075]
  Location: Cell inner membrane; Multi-pass membrane protein
  Function: Catalyzes the transfer of an acyl group from acyl-phosphate (acyl-PO(4)) to glycerol-3-phosphate (G3P) to form lysophosphatidic acid (LPA). This enzyme utilizes acyl-phosphate as fatty acyl donor, but not acyl-CoA or acyl-ACP.
  Evidence for the pathway: by sequence model

Pathway: phospholipid metabolism (lipid metabolism) in Paraburkholderia phymatum (strain DSM 17167 / CIP 108236 / LMG 21445 / STM815) (Burkholderia phymatum).
